Drug: Jiketsujunchoto
KEGG drug D09107

Properties:
  Component: Japanese angelica root, Rehmannia root, Peach kernel, Peony root, Immature orange, Leek, Rhubarb, Safflower

Efficacy:
  Analgesic, Antipyretic, Laxative

Classification:
  Risk category of Japanese OTC drugs > Second-class OTC drugs > TCM formulas > Jiketsujunchoto
  Traditional Chinese Medicine in Japan > Formulas > Purgative formulas > Purgative formulas
  Traditional Chinese Medicine in Japan > Formulas > Formulas for blood > Formulas for removing blood stasis

Cross-references:
  PubChem: 96025787
